# A-kinase anchor protein 1, mitochondrial
KEGG ortholog K16518
Symbol: AKAP1

Functional classification
  KEGG Orthology (KO) > Brite Hierarchies > Protein families: metabolism > Protein phosphatases and associated proteins
  Protein phosphatases and associated proteins > Protein serine/threonine phosphatases > Phosphoprotein phosphatases (PPPs) > Protein phosphatase-1 > PP1-interacting proteins (PIPs)

Genes in model organisms
  Homo sapiens (human): AKAP1
  Mus musculus (house mouse): Akap1
  Drosophila melanogaster (fruit fly): spoon
  Caenorhabditis elegans (nematode): akap-1
  Rattus norvegicus (rat): Akap1
  Danio rerio (zebrafish): akap1a, akap1b

Cross-references
  GO: 0034237

References
  Huang LJ et al. NH2-Terminal targeting motifs direct dual specificity A-kinase-anchoring protein 1 (D-AKAP1) to either mitochondria or endoplasmic reticulum. J Cell Biol 145:951-9 (1999) doi:10.1083/jcb.145.5.951
